# trans-Golgi network integral membrane protein
KEGG ortholog K27870
Symbol: TGOLN

## Pathways
- Virion - Hepatitis viruses (map03272)

## Functional classification
- KEGG Orthology (KO) > Brite Hierarchies > Protein families: genetic information processing > Membrane trafficking
- Membrane trafficking > Endocytosis > Clathrin-mediated endocytosis > Others
- Membrane trafficking > Endosome - Golgi transport > Others > Others

## Genes in model organisms
- Homo sapiens (human): TGOLN2
- Mus musculus (house mouse): Tgoln1, Tgoln2
- Rattus norvegicus (rat): Tgoln2

## References
- Kain R et al. Molecular cloning and expression of a novel human trans-Golgi network glycoprotein, TGN51, that contains multiple tyrosine-containing motifs. J Biol Chem 273:981-8 (1998) PMID:9422759
